HERPUD2 (Homo sapiens): relations recorded in Comparative Toxicogenomics Database
Gene-to-gene relations here were derived automatically, often by joining two papers through a shared chemical. They need not mean that one gene acts on the other.

HERPUD2 has its expression controlled by NOG [PMID 27188386].
HERPUD2 is affected by (-)-epigallocatechin 3-gallate [PMID 22079256]; 2,3,7,8-tetrachlorodibenzodioxine [PMID 19770486, 29704546]; CGP 52608 [PMID 28238834]; all-trans-retinoic acid [PMID 33167477]; benzo[a]pyrene diol epoxide I [PMID 20018196]; bisphenol A [PMID 31601247]; cadmium atom [PMID 35301059]; cadmium dichloride [PMID 26472689]; coumestrol [PMID 19167446]; dorsomorphin [PMID 27188386]; ethyl methanesulfonate [PMID 23649840]; formaldehyde [PMID 23649840]; hydrogen peroxide [PMID 18951874]; methyl methanesulfonate [PMID 23649840]; potassium chromate [PMID 22079256]; sunitinib [PMID 31533062]; trichostatin A [PMID 24935251, 26272509, 27188386]; urethane [PMID 28818685]; valproic acid [PMID 23179753, 24935251, 25979313].
HERPUD2 is in a complex with RORA.